Canto-Encalada2022-FBA of simultaneous degradation of ammonia and pollutants (BioModels BIOMD0000001061): Nicotinate and nicotinamide metabolism
Organism: Nitrosomonas europaea
12 reactions and 12 genes.
The model assigns no subsystems; reactions are grouped by the KEGG pathway of their KEGG reaction, so a group may be only a fragment of its pathway.

reaction | equation | compartment | EC | gene rule | PMID
L-aspartate oxidase | L-Aspartate + NAD+ => 2 H+ + Iminoaspartate + NADH | cytosol | 1.4.1.21 | ALW85_RS09850 | -
Quinolinate synthase | Dihydroxyacetone phosphate + Iminoaspartate => 2 H2O + Phosphate + Quinolinate | cytosol | 2.5.1.72 | ALW85_RS00380 | -
Nicotinate-nucleotide diphosphorylase (carboxylating) | 2 H+ + 5-Phospho-alpha-D-ribose 1-diphosphate + Quinolinate => CO2 + Nicotinate D-ribonucleotide + Diphosphate | cytosol | 2.4.2.19 | ALW85_RS11070 | -
Nicotinate-nucleotide adenylyltransferase | ATP + H+ + Nicotinate D-ribonucleotide => Deamino-NAD+ + Diphosphate | cytosol | 2.7.7.1, 2.7.7.18 | ALW85_RS01895 | -
Nicotinate-mononucleotide adenylyltransferase | ATP + Deamino-NAD+ + L-Glutamine + H2O => AMP + L-Glutamate + H+ + NAD+ + Diphosphate | cytosol | 6.3.5.1 | ALW85_RS00935 | -
NAD synthase (nh3) | ATP + Deamino-NAD+ + Ammonium => AMP + H+ + NAD+ + Diphosphate | cytosol | 6.3.1.5, 6.3.5.1 | ALW85_RS09870 | -
L-aspartate oxidase | L-Aspartate + NADP+ => 2 H+ + Iminoaspartate + NADPH | cytosol | 1.4.1.21 | ALW85_RS09850 | -
NAD kinase | ATP + NAD+ => ADP + H+ + NADP+ | cytosol | 2.7.1.23 | ALW85_RS07730 | -
L-aspartate oxidase | O2 + L-Aspartate => H+ + Iminoaspartate + Hydrogen peroxide | cytosol | 1.4.3.16 | ALW85_RS09850 | -
NAD diphosphatase | H2O + NAD+ => AMP + 2 H+ + NMN | cytosol | 3.6.1.22, 3.6.1.9 | ALW85_RS09125 | -
Nicotinamide-nucleotide amidase | H2O + NMN => Ammonium + Nicotinate D-ribonucleotide | cytosol | 3.5.1.42 | ALW85_RS13355 | -
NAD transhydrogenase | NAD+ + NADPH => NADH + NADP+ | cytosol | 1.6.1.1, 1.6.1.2, 1.6.1.3 | ALW85_RS04495 and ALW85_RS04500 and ALW85_RS04505 | -

Genes: ALW85_RS09850, ALW85_RS07730, ALW85_RS00935, ALW85_RS01895, ALW85_RS11070, ALW85_RS00380, ALW85_RS09125, ALW85_RS13355, ALW85_RS09870, ALW85_RS04495, ALW85_RS04500, ALW85_RS04505